NrdR regulon
Pseudomonas mendocina ymp, RegPrecise 3

Biological process: Deoxyribonucleotide biosynthesis
Effector: Deoxyribonucleotides
Regulator family: NrdR
Regulator locus tag: Pmen_3858
Regulog: NrdR - Pseudomonadaceae
Regulator type: Transcription factor
Regulation mode: repressor
Size: 2 genes in 2 operons
Method: comparative genomics reconstruction; positions are relative to the first gene's start codon

Regulated operons:
Operon nrdA
  Sites: CCACCAGATATTGGGT at -407 (score 5.1); CCACTATATGTAGTAG at -214 (score 5.1)
  nrdA (Pmen_3151): Ribonucleotide reductase of class Ia (aerobic), alpha subunit (EC 1.17.4.1)
Operon topA
  Site: CCACTATATATAGCGG at -69 (score 5.7)
  topA (Pmen_1583): DNA topoisomerase I (EC 5.99.1.2)
